# Chromosome partition protein MukB (mukB, b0924, UniProt P22523)

Organism: Escherichia coli K-12 MG1655
General function: sister chromatid cohesion
Specific function: Plays a central role in chromosome condensation, segregation and cell cycle progression. Functions as a homodimer, which is essential for chromosome partition. Involved in negative DNA supercoiling in vivo, and by this means organizes and compacts chromosomes. May achieve or facilitate chromosome segregation by condensation of DNA from both sides of a centrally located replisome during cell division. Stimulates both DNA relaxation and to a lesser extent decatenation activity of topoisomerase IV.

## Gene Ontology
Function: ATP binding; cell division; chromosome condensation; chromosome segregation; condensin complex; cytoplasm; DNA binding; DNA replication; GTP binding; identical protein binding; nucleoid; sister chromatid cohesion